MNXR145883: Phenylacetate:CoA ligase

Reaction: phenylacetyl-CoA (MNXM1104563) + diphosphate (MNXM11) + H(+) (MNXM1) + AMP (MNXM728294) = ATP (MNXM3) + CoA (MNXM727276) + phenyl acetate (MNXM737266)
Mass and charge balanced.
Compounds:
- phenylacetyl-CoA (MNXM1104563; chebi:57390), C29H38N7O17P3S, charge -4, SMILES CC(C)(COP(=O)([O-])OP(=O)([O-])OC[C@H]1O[C@@H](N2C=NC3=C2N=CN=C3N)[C@H](O)[C@@H]1OP(=O)([O-])[O-])[C@@H](O)C(=O)NCCC(=O)NCCSC(=O)CC1=CC=CC=C1
- diphosphate (MNXM11; chebi:33019), HO7P2, charge -3, SMILES [H]OP(=O)([O-])OP(=O)([O-])[O-]
- H(+) (MNXM1; mnx:PROTON), H, charge 1, SMILES [H+]
- AMP (MNXM728294; chebi:456215), C10H12N5O7P, charge -2, SMILES NC1=NC=NC2=C1N=CN2[C@@H]1O[C@H](COP(=O)([O-])[O-])[C@@H](O)[C@H]1O
- ATP (MNXM3; chebi:30616), C10H12N5O13P3, charge -4, SMILES NC1=NC=NC2=C1N=CN2[C@@H]1O[C@H](COP(=O)([O-])OP(=O)([O-])OP(=O)([O-])[O-])[C@@H](O)[C@H]1O
- CoA (MNXM727276; chebi:57287), C21H32N7O16P3S, charge -4, SMILES CC(C)(COP(=O)([O-])OP(=O)([O-])OC[C@H]1O[C@@H](N2C=NC3=C2N=CN=C3N)[C@H](O)[C@@H]1OP(=O)([O-])[O-])[C@@H](O)C(=O)NCCC(=O)NCCS
- phenyl acetate (MNXM737266; chebi:8082), C8H8O2, charge 0, SMILES CC(=O)OC1=CC=CC=C1
EC numbers: 6.2.1.30 (phenylacetate--CoA ligase)

The same reaction in each source database:
- ModelSEED rxn01842 (Phenylacetate:CoA ligase; PA-CoA ligase; R02539; phenacyl coenzyme A synthetase; phenylacetate-CoA ligase; phenylacetate:CoA ligase (AMP-forming); phenylacetyl-CoA ligase; phenylacetyl-CoA ligase (AMP-forming)): ATP + CoA + PACT = PPi + AMP + 2 H+ + Phenylacetyl-CoA
- ModelSEED rxn30045 (phenylacetate-CoA ligase; PA-CoA ligase; PACCOAL; Phenylacetate:CoA ligase; phenacyl coenzyme A synthetase; phenylacetate:CoA ligase (AMP-forming); phenylacetyl-CoA ligase; phenylacetyl-CoA ligase (AMP-forming)): ATP + CoA + PACT = PPi + AMP + 2 H+ + Phenylacetyl-CoA
